Candidate Homo sapiens genes, from OCR of the figure and alias matching: MARK4, AMOT, STK25, PTPN14, RHOA, MST1, SAV1, NF2, LATS1, NUAK2, CDK1, NLK, CTNNB1, TIAM1, CCND1, AXL, VGLL4, MYC, BIRC5
Candidate Mus musculus genes, from OCR of the figure and alias matching: Mark4, Amot, Stk25, Ptpn14, Rhoa, Mst1, Sav1, Nf2, Lats1, Nuak2, Cdk1, Nlk, Ctnnb1, Tiam1, Ccnd1, Axl, Vgll4, Myc, Birc5

Caption: Regulation of YAP/TAZ. YAP/TAZ is primarily regulated by the canonical Hippo pathway, MST1/2-SAV1 > LATS1/2-MOB1. LATS1/2 phosphorylates YAP/TAZ and inactivate it via either 14-3-3-mediated cytoplasmic sequestration or ubiquitination and proteasome-mediated degradation. Unphosphorylated YAP/TAZ translocates to the nucleus, where it interacts with TEAD transcription factors and induces target genes. LATS1/2 is activated by TAOK, STK25, MAP4KS, and NF2, but inactivated by mechanical cues- and GPCR-RHOA-mediated F-actin and NUAK2. MST1/2 is activated by MARK4 and TAOK. YAP/TAZ is also regulated by LATS-independently. AMOT and PTPN14 interact with YAP/TAZ and sequester it in the plasma membrane. YAP/TAZ is inhibited by the β-catenin destruction complex or TIAM1 via a direct interaction. YAP/TAZ is also directly phosphorylated and regulated by AMPK, CDK1, NLK, Aurora A, and several RTKs. In addition, VGLL4 and p38 interact TEAD and inhibit YAP/TAZ activity.
Paper: A Potential Role of YAP/TAZ in the Interplay Between Metastasis and Metabolic Alterations. Hirohito Yamaguchi, et al. Front Oncol. 2020;10:928. PMC7300268, F1
Pathway figure: Regulation of YAP/TAZ.
